(R)-carnitine(out) + ATP + H2O = (R)-carnitine(in) + ADP + phosphate + H(+)
Rhea reaction RHEA:38719

Left side:
- (R)-carnitine (outside): CHEBI:16347; formula C7H15NO3, charge 0; SMILES C[N+](C)(C)C[C@H](O)CC(=O)[O-]
- ATP [ATP(4−)]: CHEBI:30616; formula C10H12N5O13P3, charge -4; SMILES Nc1ncnc2c1ncn2[C@@H]1O[C@H](COP(=O)([O-])OP(=O)([O-])OP(=O)([O-])[O-])[C@@H](O)[C@H]1O
- H2O [water]: CHEBI:15377; formula H2O, charge 0; SMILES O
Right side:
- (R)-carnitine (inside): CHEBI:16347; formula C7H15NO3, charge 0; SMILES C[N+](C)(C)C[C@H](O)CC(=O)[O-]
- ADP [ADP(3−)]: CHEBI:456216; formula C10H12N5O10P2, charge -3; SMILES Nc1ncnc2c1ncn2[C@@H]1O[C@H](COP(=O)([O-])OP(=O)([O-])[O-])[C@@H](O)[C@H]1O
- phosphate [hydrogenphosphate]: CHEBI:43474; formula HO4P, charge -2; SMILES O=P([O-])([O-])O
- H(+) [hydron]: CHEBI:15378; formula H, charge 1; SMILES [H+]
Reaction SMILES (left to right): C[N+](C)(C)C[C@H](O)CC(=O)[O-].NC1=NC=NC2=C1N=CN2[C@@H]1O[C@H](COP(=O)([O-])OP(=O)([O-])OP(=O)([O-])[O-])[C@@H](O)[C@H]1O.[H]O[H]>>C[N+](C)(C)C[C@H](O)CC(=O)[O-].NC1=NC=NC2=C1N=CN2[C@@H]1O[C@H](COP(=O)([O-])OP(=O)([O-])[O-])[C@@H](O)[C@H]1O.O=P([O-])([O-])O.[H+]
Status: approved, transport across a membrane, chemically balanced.

Literature: PMID:21478341, PMID:19919675, PMID:23354714
